MNXR116912: reaction in the MetaNetX namespace

Reaction: melanochrome (MNXM11170) = indole-5,6-quinone (MNXM5183) + indole-5,6-quinone-2-carboxylate (MNXM6292) + 5,6-dihydroxyindole-2-carboxylate (MNXM726107) + 5,6-dihydroxyindole (MNXM730705)
Not balanced or not checked.
Compounds:
- melanochrome (MNXM11170; metacycM:CPD-12378)
- indole-5,6-quinone (MNXM5183; chebi:27406), C8H5NO2, charge 0, SMILES O=C1C=C2C=CNC2=CC1=O
- indole-5,6-quinone-2-carboxylate (MNXM6292; chebi:177869), C9H4NO4, charge -1, SMILES O=C([O-])C1=CC2=CC(=O)C(=O)C=C2N1
- 5,6-dihydroxyindole-2-carboxylate (MNXM726107; chebi:16875), C9H6NO4, charge -1, SMILES O=C([O-])C1=CC2=CC(O)=C(O)C=C2N1
- 5,6-dihydroxyindole (MNXM730705; chebi:27404), C8H7NO2, charge 0, SMILES OC1=C(O)C=C2NC=CC2=C1

The same reaction in each source database:
- MetaCyc RXN-11408: indole-5,6-quinone + indole-5,6-quinone-2-carboxylate + 5,6-dihydroxyindole-2-carboxylate + 5,6-dihydroxyindole => melanochrome
- ModelSEED rxn43110: DHICA + DHI + Indole-5,6-quinone + 5,6-Indolequinone-2-carboxylic acid = CPD-12378
